Pathway: L-ascorbate degradation
Organism: Shigella sonnei (strain Ss046)

Class: Cofactor degradation

Sub-pathway: D-xylulose 5-phosphate from L-ascorbate
Step 1 of 4: Probable L-ascorbate-6-phosphate lactonase UlaG, gene ulaG (SSON_4374), UniProt Q3YUF5, EC 3.1.1.-
  L-ascorbate 6-phosphate + H2O = 3-dehydro-L-gulonate 6-phosphate [RHEA:28803]
  Cofactors: a divalent metal cation
  Location: Cytoplasm
  Function: Probably catalyzes the hydrolysis of L-ascorbate-6-P into 3-keto-L-gulonate-6-P. Is essential for L-ascorbate utilization under anaerobic conditions.
  Evidence for the pathway: by sequence model
Step 2 of 4: 3-keto-L-gulonate-6-phosphate decarboxylase UlaD, gene ulaD (SSON_4378), UniProt Q3YUF2, EC 4.1.1.85
  3-dehydro-L-gulonate 6-phosphate + H(+) = L-xylulose 5-phosphate + CO2 [RHEA:14353]
  Cofactors: Mg(2+)
  Function: Catalyzes the decarboxylation of 3-keto-L-gulonate-6-P into L-xylulose-5-P. Is involved in the anaerobic L-ascorbate utilization.
  Evidence for the pathway: by sequence model
Step 3 of 4: L-ribulose-5-phosphate 3-epimerase UlaE, gene ulaE (SSON_4379), UniProt Q3YUF1, EC 5.1.3.22
  L-ribulose 5-phosphate = L-xylulose 5-phosphate [RHEA:18497]
  Function: Catalyzes the isomerization of L-xylulose-5-phosphate to L-ribulose-5-phosphate. Is involved in the anaerobic L-ascorbate utilization.
  Evidence for the pathway: by sequence model
Step 4 of 4: L-ribulose-5-phosphate 4-epimerase UlaF, gene ulaF (SSON_4380), UniProt Q3YUF0, EC 5.1.3.4
  L-ribulose 5-phosphate = D-xylulose 5-phosphate [RHEA:22368]
  Cofactors: Zn(2+)
  Function: Catalyzes the isomerization of L-ribulose 5-phosphate to D-xylulose 5-phosphate. Is involved in the anaerobic L-ascorbate utilization.
  Evidence for the pathway: by sequence model
